MNXR114170: 5-(hydroxymethyl)furfural oxidase

Reaction: 2-carboxy-5-(dihydroxymethyl)furan = 2-carboxy-5-formylfuran + H2O
Mass and charge balanced.
Compounds:
- 2-carboxy-5-(dihydroxymethyl)furan (MNXM145726; chebi:83388), C6H5O5, charge -1, SMILES O=C([O-])C1=CC=C(C(O)O)O1
- 2-carboxy-5-formylfuran (MNXM97412; chebi:83387), C6H3O4, charge -1, SMILES O=CC1=CC=C(C(=O)[O-])O1
- H2O (WATER; mnx:WATER), H2O, charge 0, SMILES [H]O[H]
EC numbers: 1.1.3.47 (5-(hydroxymethyl)furfural oxidase)

The same reaction in each source database:
- KEGG R10856: 5-Formyl-2-furoate + H2O <=> 5-(Dihydroxymethyl)furan-2-carboxylate
- MetaCyc RXN-15853: 5-formylfuran-2-carboxylate + H2O => 5-(dihydroxymethyl)furan-2-carboxylate
- Rhea 43516: 2-carboxy-5-formylfuran + H2O = 2-carboxy-5-(dihydroxymethyl)furan
- ModelSEED rxn44527: H2O + 5-formyl-2-furoate = 2-carboxy-5-(dihydroxymethyl)furan
